# The Neurotransmitter Receptor, Cys loop, Ligand-gated Ion Channel (LIC) Family (TC 1.A.9) (part 1 of 2)

Transporter Classification Database family. Class 1: Channels/Pores; subclass 1.A: α-Type Channels.

Members of the LIC family of ionotropic neurotransmitter receptors (also called the cys-loop ligand gated ion channel family because of the signature cysteine loop in the amino terminal domain) are found in vertebrate and invertebrate animals and prokaryotes (TC# 1.A.9.8.1; Bocquet et al., 2007Sine and Engel, 2006Thompson et al., 2010). Because of the extracellular N-terminal ligand-binding domain, they exhibit receptor specificity for (1) acetylcholine (AcCh), (2) serotonin, (3) glycine, (4) glutamate and (5) γ-aminobutyric acid (GABA)in vertebrates. All of these receptor channels are hetero- or homopentameric. The best characterized are the nicotinic acetylcholine receptors (nAChRs) which are pentameric channels of α2βγδ (immature muscle) nα2βγδ (mature muscle; see 1.A.9.1.1) (Witzemann et al., 1990; Wada et al., 1998; Khiroug et al., 2002) subunit composition. All subunits are homologous and have four transmembrane α-helices, M1-M4. In all members of this family, each of the five subunits has four transmembrane alpha-helices (M1-M4) with M2 lining the pore, M1 and M3 associate with M2, and M4 is outermost and adjacent to the membrane lipids. M4 has a variety of roles: its interaction with neighboring M1 and M3 helices is important for receptor assembly, it provides transmit information on the lipid content of the membrane to the gating mechanism, it forms a vital link to the extracellular domain via the Cys-loop, and it influences channel activity (da Costa Couto et al. 2020). Sleep-related hypermotor epilepsy is associated with mutations in the alpha4beta2- nicotinic acetylcholine receptor (Weltzin et al. 2021). Signal transduction through Cys-loop receptors is mediated by the nonspecific bumping of closely apposed domains (Cymes and Grosman 2021). Howard 2021 reviewed ligand binding and gating in three model subfamilies: the prokaryotic channel GLIC, the cation-selective nicotinic acetylcholine receptor, and the anion-selective glycine receptor. Common themes include the process of capturing and annotating channels in distinct functional states with partially conserved gating mechanisms, including remodeling at the extracellular/transmembrane- domain interface; and diversity beyond the protein level, arising from posttranslational modifications, ligands, lipids, and signaling partners (Howard 2021). Peimine, an anti-inflammatory compound from chinese herbal extracts, modulates muscle-type nicotinic receptors (Alberola-Die et al. 2021). Schmauder et al. 2023 have developed methods for fast functional mapping of ligand-gated ion channels.

nAChRs are cation-selective ligand-gated ion channels exhibiting variable Ca2+ permeability depending on their subunit composition (Fucile 2017). Inhaled anesthetics alter the conformational states of LICs by binding within discrete cavities that are lined by portions of the four TMSs (Solt et al. 2006). Heusser et al. 2018 have argued in favor of a multisite model of transmembrane allosteric modulation by anesthetics, including a possible link between lipid- and receptor-based theories, that could inform the development of new anesthetics. Propofol Is an allosteric agonist with multiple binding sites on concatemeric ternary GABAA receptors (Shin et al. 2018). Alpha1beta3delta receptors may share stoichiometry and subunit arrangements with alpha1beta3gamma2 GABAA receptors (Feng and Forman 2018). 2,2,6,6-tetramethylpiperidin-4-yl heptanoate (TMPH) is a potent inhibitor of neuronal nicotinic receptors (Papke et al. 2005). Determinants of charge selectivity of the Cys-loop family of ligand-gated ion channels have been reviewed (Jensen et al. 2005). The prokaryotic forms may function either as anion-selective or cation-selective channels, playing a role as chemotactic receptors for low molecular weight solutes (Tasneem et al. 2005). Polyunsaturated fatty acids (PUFAs) inhibit pentameric ligand-gated ion channels (pLGICs) (Dietzen et al. 2022). State-dependent inhibition of GABA receptor channels by the ectoparasiticide fluralaner has been observed (Kono et al. 2022). Potent α-conotoxin PeIA analogues with non-natural amino acids have been used for the inhibition of human α9α10 nicotinic acetylcholine receptors (Li et al. 2024).

Zn2+-activated cation channels of vertebrates and glutamate/serotonin-activated anion channels and GABA-gated cation channels of invertebrates are also in this family (Chen et al., 2006). Ligand binding has been reported to open the channel by a cis-trans prolylisomerization event (Cymeset al., 2005Lummis et al., 2005). An intra-membrane proton binding site has been linked to activation of a bacterial LIC (Wang et al., 2011). Agonists activate alpha7 nicotinic acetylcholine receptors via an allosteric transmembrane site distinct from the AcCholine site (Gill et al., 2011). Molecular mechanisms of alcohol modulation (Rothberg 2012), desensitization (Keramidas and Lynch 2012) and assembly (Tsetlin et al., 2011) of nicotinic and other Cys-loop receptors have been reviewed. Acidic residues on the sides of the channel mouth and in the extracellular domain play a role in cationic selectivity (Colón-Sáez and Yakel 2013). Anesthetic binding occurs in common transmembrane domains of several of the LIC recpetors (Kinde et al. 2016). Maternal taurine is a modulator of Cl- homeostasis as well as of glycine/GABA(A) receptors for neocortical development (Furukawa and Fukuda 2023). During brain and spinal cord development, GABA and glycine, the inhibitory neurotransmitters, cause depolarization instead of hyperpolarization in adults. Since glycine and GABA(A) receptors (GABA(A)Rs) are Cl- channel receptors, the conversion of GABA/glycine actions during development is influenced by changes in the transmembrane Cl- gradient, which is regulated by Cl- transporters, NKCC1 (absorption) and KCC2 (expulsion). In immature neurons, inhibitory neurotransmitters are released in a non-vesicular/non-synaptic manner, transitioning to vesicular/synaptic release as the neuron matures. The glycine/GABA system is a developmentally multimodal system that is required for neurogenesis, differentiation, migration, and synaptogenesis. Taurine cannot be synthesized by fetuses or neonates but is transferred from maternal blood through the placenta or by maternal milk ingestion. In the developing neocortex, taurine levels are higher than GABA levels, and taurine tonically activates GABA(A)Rs to control radial migration as a stop signal. In the marginal zone (MZ) of the developing neocortex, endogenous taurine modulates the spread of excitatory synaptic transmission, activating glycine receptors (GlyRs) as an endogenous agonist. Thus, taurine affects information processing and crucial developmental processes such as axonal growth, cell migration, and lamination in the developing cerebral cortex (Furukawa and Fukuda 2023).

Function based analysis of major biological pathways and mechanisms associated with schizophrenia (SCZ) genes identified glutaminergic receptors (e.g., GRIA1, GRIN2, GRIK4, GRM5), serotonergic receptors (e.g., HTR2A, HTR2C), GABAergic receptors (e.g., GABRA1, GABRB2), dopaminergic receptors (e.g., DRD1, DRD2), calcium-related channels (e.g., CACNA1H, CACNA1B), and solute transporters (e.g., SLC1A1, SLC6A2) (Sundararajan et al. 2018). Others are involved in neurodevelopment (e.g., ADCY1, MEF2C, NOTCH2, SHANK3). Biological mechanisms involving synaptic transmission, regulation of the membrane potential and transmembrane ion transport were identified as leading molecular functions associated with SCZ genes (Sundararajan et al. 2018). Antagonism of alpha4beta2 nicotinic acetylcholine receptors has been shown by fluoroquinolone antibiotics (Sanders et al. 2022). LiGIoNs is a profile Hidden Markov Model (pHMM) method for the prediction and ligand-based classification of LGICs (Apostolakou et al. 2022). The method consists of a library of 10 pHMMs, one per LGIC subfamily, built from the alignment of representative LGIC sequences. In addition, 14 Pfam pHMMs are used to further annotate and classify unknown protein sequences into one of the 10 LGIC subfamilies ((Apostolakou et al. 2022)). Flupyradifurone activates dorsal impaired median (DUM) neuron nicotinic acetylcholine receptors and stimulates an increase in intracellular calcium through the ryanodine receptors (Taha et al. 2024).

The 5-HT(3) and acetylcholine receptors (cationic ion channels) and the GABA(A) and glycine receptors (anionic ion channels) generally depolarize or hyperpolarize, respectively, the neuronal membrane. Within the amino-terminal extracellular region, all members of this family exhibit a similar architecture of ligand binding domains, and a number of key residues are completely conserved (Connolly, 2008). Zhu and Hummer (2009) have concluded that the conformational transition from open and closed states involves no major rotations of the transmembrane helices, and is instead characterized by a concerted tilting of helices M2 and M3. In addition, helix M2 changes its bending state, which results in an early closure of the pore during the open-to-closed transition. N-alcohols potential H+-activated LIC currents in prokaryotes and eukaryotes (including glycine, GABA and acetylcholine receptors) (Howard et al., 2011). Insecticides targeting pentameric ligand-gated channels are structural mimetics of neurotransmitters or manipulate and deregulate the proteins (Raisch and Raunser 2023). Those binding to (pseudo-)tetrameric voltage-gated(-like) channels are natural or synthetic compounds that directly block the ion-conducting pore or prevent conformational changes in the transmembrane domain necessary for opening and closing the pore (Raisch and Raunser 2023).

The three-dimensional structures of the protein complex in both the open and closed configurations have been solved (Miyazawa and Unwin, 2003Baenziger and Corringer, 2011). The five subunits (each of 400-500 amino acyl residues in length) are arranged in a ring with their 'M2' transmembrane helical spanners lining the central channel. The five M2 segments come together in the middle of the membrane to form the channel gate, and the gate opens upon binding of acetylcholine to distant sites in the N-terminal domains of the two α-subunits. The M2 segment determines the anion versus cation selectivity (Menard et al., 2005). These general structural features are probably valid for all members of the family. The acetylcholine receptor subunit consists of two domains, the channel domain and the ligand-binding extracellular domain. The latter is homologous to a soluble protein, the acetylcholine binding protein (AChBP), the structure of which has been solved at high resolution (Brejc et al., 2001). Nicotine interacts with nicotinic acetylcholine receptors and decreases food intake through activation of POMC neruons (Mineur et al. 2011). An intrasubunit nicotinic acetylcholine receptor binding site for the positive allosteric modulator Br-PBTC has been identified (Norleans et al. 2019). The nAChR adopts different conformations and locates in distinct lipid domains, dependent on the lipid composition of the membane, and this has a direct effect on its function (Fabiani et al. 2022).

Pentameric ligand-gated ion channels of the Cys-loop family mediate fast chemo-electrical transduction. Bocquet et al., 2009 presented the X-ray structure at 2.9 A resolution of the bacterial Gloeobacter violaceus pentameric ligand-gated ion channel homologue (GLIC) at pH 4.6 in an apparently open conformation. This cationic channel is permanently activated by protons. The structure is arranged as a funnel-shaped transmembrane pore widely open on the outer side and lined by hydrophobic residues. On the inner side, a 5 A constriction matches with rings of hydrophilic residues that are likely to contribute to the ionic selectivity. Structural comparison with ELIC, a bacterial homologue from Erwinia chrysanthemi solved in a presumed closed conformation (TC #1.A.9.9.1), shows a wider pore where the narrow hydrophobic constriction found in ELIC is removed. Comparative analyses of GLIC and ELIC revealed, in concert, a rotation of each extracellular beta-sandwich domain as a rigid body, interface rearrangements, and a reorganization of the transmembrane domain, involving a tilt of the M2 and M3 alpha-helices away from the pore axis. These data are consistent with a model of pore opening based on both quaternary twist and tertiary deformation (Bocquet et al., 2009).

According to Miyazawa et al. (2003), the pore is shaped by the inner ring of 5 α-helices, which curve radially to create a tapering path for the ions, and an outer ring of 15 α-helices, which coil around each other and shield the inner ring from the lipids. The gate is a constricting hydrophobic girdle at the middle of the lipid bilayer, formed by weak interactions between neighboring inner helices. When acetylcholine enters the ligand-binding domain, it triggers rotations of the protein chains on opposite sides of the entrance to the pore. These rotations are communicated through the inner helices, and open the pore by breaking the girdle apart (Miyazawa et al., 2003). (Nury et al., 2010) have presented a microsecond molecular dynamics simulation of channel gating in a nicotinic receptor homologue.

Bouzat et al. (2004) have identified structural requirements for functionally coupling the AcCh binding domain to the pore-forming domain. At least three loops in the AcCh binding domain interact with the pore domain to trigger channel opening. Modeling suggests a network of interacting loops between the two domains mediate allosteric coupling (Bouzat et al., 2004). Acetylcholine receptor channel gating is a brownian conformational cascade in which nanometer-sized domains ('Phi blocks') move in staggering sequence to link an affinity change at the transmitter binding sites with a conductance change in the pore. In the alpha-subunit, the first Phi-block to move during channel opening, is comprised of residues near the transmitter binding site, and the second is comprised of residues near the base of the extracellular domain (Purohit and Auerbach, 2007).

Muscle contraction is triggered by the opening of acetylcholine receptors at the vertebrate nerve-muscle synapse. The M2 helix of this allosteric membrane protein lines the channel, and contains a 'gate' that regulates the flow of ions through the pore. Single-molecule kinetic analysis has been used to probe the transition state of the gating conformational change and estimate the relative timing of M2 motions in the α-subunit of the murine acetylcholine receptor (Purohitet al., 2007). αM2 move in three discrete steps. The core of the channel serves both as a gate that regulates ion flow and as a hub that directs the propagation of the gating isomerization through the membrane domain of the acetylcholine receptor. Molecular interactions of the AcChR with other proteins includes especially proteins of endoplasmic reticulum biogenesis, secretory pathway sorting, Golgi maturation, plasma membrane presentation, retrograde internalization, and recycling (Brockmöller et al. 2024).

GABA interacts with three kinds of receptors, classes A, B and C. Classes A and C receptors are ligand-gated Cl- channels while class B receptors activate other channels via G proteins. GABA binding to both Class A and C receptors opens the Cl- channels, leading to increased membrane conductance. These two classes of receptors differ in their antagonist specificities and therefore are distinguished pharmacologically. These receptors consist of 6 types of subunits: α, β, γ, δ, ε, and π. There are 6 αs, 3 βs and 3 γs, and 1 each of the δ, ε and π subunits. Usually the pentamer consists of 2αs, 2 βs and 1 γ, each with 4 putative TMSs, a long N-terminus and a short C-terminus, both extracellular. These receptors possess binding sites for anti-epileptic drugs, sedatives and anesthetics. Evidence suggests that the TMS1-2 hairpin loops of the 5 subunits comprise the GABA receptor pore (Filippova et al., 2004). GABA type A receptors, the brain's major inhibitory neurotransmitter receptors, are the targets for many general anesthetics, including volatile anesthetics, etomidate, propofol, and barbiturates. They bind at intersubunit sites (Chiara et al. 2013). Biophysical properties of alpha1beta2 and alpha3beta2 GABAA receptors in whole-cell patch-clamp electrophysiological recordings have been characterized and compared (Olander et al. 2020).

γ-Aminobutyric acid type A (GABAA) receptors consist of subunits whose assembly forms a neurotransmitter-gated anion channel. Subunits for this receptor constitute a large family whose members are classified according to primary structure as α, β, γ, and δ, ε, π, and ρ subunits. Recombinant expression studies of different α variants in combination with a β variant and the γ2 subunit demonstrated that GABAA receptors with distinct pharmacological properties are generated. A distinctive mark of these αxβxγ2 receptors is their ability to bind modulatory compounds such as benzodiazepines (BZs), which can modulate γ-aminobutyric acid (GABA)-gated channel activity at an allosteric site. The α variants determine the affinity of GABAA receptor subtypes toward these modulatory compounds, and members of the γ-subunit class, in particular, the γ2 variant, are essential for the architecture of the BZ site. Furthermore, the γ subunits impart a large unitary conductance on GABAA channels (Herb et al., 1992). N

Nineteen GABAAR subunits had been identified and categorized into eight classes by 2018,, alpha1-6, beta1-3, gamma1-3, delta, epsilon, theta, pi and rho1-3, but their variety is further broadened by the existence of several splice forms for certain subunits (e.g., alpha6, beta2 and gamma2) (Has and Chebib 2018). The subunits within each class have an aa sequence identiy of 70% or more, whereas those with a sequence identity of 30% or less are grouped into different classes. There is a wide range of subunit combinations (Has and Chebib 2018). R -Glabridin is a major flavonoid of licorice (Glycyrrhiza glabra) root and known to modulate GABA A receptors, which are targets of many clinical hypnotics. R -glabridin modulates at least 3 known anesthetic-sensitive ion channels, suggesting that it is a multimodal hypnotic (Avancha et al. 2025).

The endocannabinoid system is a lipid signaling network that modulates different brain functions. Sigel et al. (2011) showed a direct molecular interaction between the two systems. The endocannabinoid 2-arachidonoyl glycerol (2-AG) potentiates GABA(A) receptors at low concentrations of GABA. Two residues of the receptor located in the transmembrane segment M4 of β(2) confer 2-AG binding. 2-AG acts in a superadditive fashion with the neurosteroid 3α, 21-dihydroxy-5α-pregnan-20-one (THDOC) and modulates δ-subunit-containing receptors, known to be located extrasynaptically and to respond to neurosteroids. 2-AG inhibits motility in CB(1)/CB(2) cannabinoid receptor double-KO, whereas β(2)-KO mice show hypermotility. The identification of a functional binding site for 2-AG in the GABA(A) receptor may have far-reaching consequences for the study of locomotion and sedation (Sigel et al., 2011).

γ-aminobutyric type A (GABAA ) receptors are the main inhibitory neurotransmitter receptors in the brain and are targets for numerous clinically important drugs such as benzodiazepines, anxiolytics, and anesthetics. Pyrazoloquinoline 2-p-methoxyphenylpyrazolo [4,3-c] quinolin-3(5H)-one (CGS 9895) is a positive allosteric modulator acting through the alpha+/beta- interface in the extracellular domain of GABAA receptors. The alpha1 Y209 residue present at the extracellular alpha+/beta- subunit interface is a key residue for the positive allosteric modulation of the GABAA receptor by CGS 9895 (Maldifassi et al. 2016). Neurosteroid inhibitors such as pregnenolone sulphate bind from the lipid bilayer to sites that are distinct from those of the GABA channel blocker picrotoxinin, and different GABAARs are differentially affected by these inhibitors (Seljeset et al. 2018).